MNXR173664: R09142

Reaction: trichloroepoxyethane (MNXM3722) = carbon monoxide(1+) (MNXM726638)
Not balanced or not checked.

The same reaction in each source database:
- ModelSEED rxn16004 (R09142): TCE epoxide = CO
